Organism: Homo sapiens
Source: UniProt location, location

Members (92):
ADGRB1, AMBRA1, APBB1IP, ARHGAP24, ARHGAP31, ARHGEF7, ATAT1, AVIL, BCAR1, BCAR3, CASS4, CPNE3, CTTN, DIXDC1, DLC1, ENAH, EPHA2, FAM107A, FBLIM1, FERMT1, FERMT2, FES, FLII, FLRT1, FLRT2, FLRT3, FOCAD, GAK, GIT1, GRB7, ILK, ITGA5, ITGAV, ITGB1, ITGB3, ITGB6, LIMA1, LIMD1, LIMS1, LIMS2, LPXN, MAPK1, MAPK3, MISP, NEDD9, NHS, NOX4, PAK1, PALLD, PARVA
PARVB, PARVG, PDPK1, PEAK1, PIP5K1C, PRAG1, PRUNE1, PTK2, PTK2B, PTPN12, PTPRA, PXN, RHOU, SDCBP, SH3KBP1, SHC1, SLC6A4, SLC9A5, SORBS1, SORBS2, SRC, SSH2, STARD8, SYNPO2, TEK, TES, TGFB1I1, THSD1, TLN1, TLN2, TNS1, TNS2, TNS3, TNS4, TRIM15, TRIP6, VASP, VCL, WASF1, ZFYVE21, ZNF185, ZYX

Category: Focal adhesion